Kinetic measurements of one enzymatic reaction
Homo sapiens: alpha-amino-acid esterase (EC 3.1.1.43), BPHL (Q86WA6). Source: Nucleoside ester prodrug substrate specificity of liver carboxylesterase (PMID 16223870).
  forward direction; rate law Michaelis-Menten; recombinant; pH 7.4, 37 °C; Km(5'-L-Phenylalanyl-2-bromo-5,6-dichloro-1-(beta-D-ribofuranosyl)benzimidazole) 0.00069 M, concentration(unknown compound) 0.000103 mg/ml, concentration(5'-L-Phenylalanyl-2-bromo-5,6-dichloro-1-(beta-D-ribofuranosyl)benzimidazole) 4e-05 to 0.006 M, kcat 360.5 s^-1, kcat/Km(5'-L-Phenylalanyl-2-bromo-5,6-dichloro-1-(beta-D-ribofuranosyl)benzimidazole) 5.225e+05 M^-1 s^-1
Sus scrofa: carboxylesterase (EC 3.1.1.1), Q29550. Source: Nucleoside ester prodrug substrate specificity of liver carboxylesterase (PMID 16223870).
  forward direction; tissue liver; pH 7.4, 37 °C; concentration(5'-L-Phenylalanyl-2-bromo-5,6-dichloro-1-(beta-D-ribofuranosyl)benzimidazole) 7.8e-05 to 0.005 M, kcat/Km(5'-L-Phenylalanyl-2-bromo-5,6-dichloro-1-(beta-D-ribofuranosyl)benzimidazole) 878.3 M^-1 s^-1, kcat 0.8 ± 0.01333 s^-1, concentration(unknown compound) 0.044 mg/ml, Vmax 3.883e-05 ± 6.667e-07 mol s^-1 g^-1, Km(5'-L-Phenylalanyl-2-bromo-5,6-dichloro-1-(beta-D-ribofuranosyl)benzimidazole) 0.00091 ± 2e-05 M

Reaction: H2O + 5'-L-Phenylalanyl-2-bromo-5,6-dichloro-1-(beta-D-ribofuranosyl)benzimidazole <-> L-Phenylalanine + 2-Bromo-5,6-dichloro-1-(beta-D-ribofuranosyl)benzimidazole (SABIO-RK)